Compound: 6-(3'-Triphosphoryl-1'-methylglyceryl)-7-methyl-7,8-dihydrobiopterin
KEGG compound C06149

Properties:
  Formula: C11H20N5O13P3
  Exact mass: 523.0270
  Mol weight: 523.22

Reactions:
  2,5-Diamino-6-(5'-triphosphoryl-3',4'-trihydroxy-2'-oxopentyl)-amino-4-oxopyrimidine + 2 S-Adenosyl-L-methionine <=> 6-(3'-Triphosphoryl-1'-methylglyceryl)-7-methyl-7,8-dihydrobiopterin + 2 S-Adenosyl-L-homocysteine + H2O (R05122)

Cross-references:
  PubChem: 8405
  ChEBI: 28244
  J-GLOBAL: J2.761.608I
